MNXR136806: pyrroloquinoline-quinone oxidation

Reaction: pyrroloquinoline quinone = pyrroloquinoline quinol
Not balanced or not checked.

The same reaction in each source database:
- ModelSEED rxn12199 (pyrroloquinoline-quinone oxidation; PQQ-OXID-RXN): PQQH2 = 2 H+ + Pyrroloquinoline-quinone
